MNXR107902: D-galactono-1,4-lactone hydroxyacylhydrolase

Reaction: D-galactonate + H(+) = D-galactono-1,4-lactone + H2O
Mass and charge balanced.
Compounds:
- D-galactonate (MNXM1734; chebi:12931), C6H11O7, charge -1, SMILES O=C([O-])[C@H](O)[C@@H](O)[C@@H](O)[C@H](O)CO
- H(+) (MNXM1; mnx:PROTON), H, charge 1, SMILES [H+]
- D-galactono-1,4-lactone (MNXM3005; chebi:15895), C6H10O6, charge 0, SMILES O=C1O[C@@H]([C@H](O)CO)[C@H](O)[C@H]1O
- H2O (WATER; mnx:WATER), H2O, charge 0, SMILES [H]O[H]
EC numbers: 3.1.1.25 (1,4-lactonase)

The same reaction in each source database:
- KEGG R03034 (D-galactono-1,4-lactone hydroxyacylhydrolase): D-Galactono-1,4-lactone + H2O <=> D-Galactonate
- MetaCyc GALACTONOLACTONASE-RXN (D-galactono-1,4-lactonase): D-galactono-1,4-lactone + H2O => D-galactonate + H+
- Rhea 44900: D-galactono-1,4-lactone + H2O = D-galactonate + H(+)
- ModelSEED rxn02174 (D-Galactono-1,4-lactone hydroxyacylhydrolase; D-galactono-1,4-lactonase; R03034): H2O + D-Galactono-1,4-lactone = H+ + D-Galactonate
